Possible Homo sapiens genes, matched automatically to the figure's text: TNF, MT-CO2, PPARG

Caption: Working model for the effects of 15d-PGJ2 and thiazolidinediones on TNF-stimulated NFκB activation and COX2 expression. Depicted in this schematic diagram is the NFκB signaling pathway, through which TNF and other cytokines stimulate COX2 gene expression in WISH and amnion cells []. Upon binding to its cellular receptor, TNF invokes a signaling cascade whereby the IκB kinase (IKK) complex becomes activated. IKK acts to phosphorylate IκB, leading to the destruction of this protein by the 26 S proteasome complex. Once this occurs, NFκB can migrate to the nucleus, bind to response elements within the 5′-promoter region of the COX2 gene, and activate transcription. Independently of PPARG, 15d-PGJ2 may act at multiple steps in this pathway to impede NFκB activation, either by inhibiting of IKK activity (1), or by attenuating destruction of IκB by the 26 S proteasome complex (2). The effects of 15d-PGJ2 through activation of the PPARG receptor are unclear (3); however, our current data indicate that pharmacological activation of PPARG by thiazolidinediones (TZDs) might lead to enhanced COX2 transcription.
Paper: Modulation of Cytokine-Induced Cyclooxygenase 2 Expression by PPARG Ligands Through NFκB Signal Disruption in Human WISH and Amnion Cells. William E. Ackerman, et al. Biol Reprod. ;73(3):527-535. PMC1360652, F6
Pathway figure: Working model for the effects of 15d-PGJ2 and thiazolidinediones on TNF-stimulated NFKB activation and COX2 expression
